ATP phosphoribosyltransferase
Rhea reaction RHEA:18473 (part 1 of 2)

Enzyme classification: EC 2.4.2.17, ATP phosphoribosyltransferase
Equation: 1-(5-phospho-beta-D-ribosyl)-ATP + diphosphate = 5-phospho-alpha-D-ribose 1-diphosphate + ATP
Left side:
- 1-(5-phospho-beta-D-ribosyl)-ATP [1-(5-phospho-β-D-ribosyl)-ATP(6−)]: CHEBI:73183; formula C15H19N5O20P4, charge -6; SMILES N=c1c2ncn([C@@H]3O[C@H](COP(=O)([O-])OP(=O)([O-])OP(=O)([O-])[O-])[C@@H](O)[C@H]3O)c2ncn1[C@@H]1O[C@H](COP(=O)([O-])[O-])[C@@H](O)[C@H]1O
- diphosphate [diphosphate(3−)]: CHEBI:33019; formula HO7P2, charge -3; SMILES O=P([O-])([O-])OP(=O)([O-])O
Right side:
- 5-phospho-alpha-D-ribose 1-diphosphate [5-O-phosphonato-α-D-ribofuranosyl diphosphate(5−)]: CHEBI:58017; formula C5H8O14P3, charge -5; SMILES O=P([O-])([O-])OC[C@H]1O[C@H](OP(=O)([O-])OP(=O)([O-])[O-])[C@H](O)[C@@H]1O
- ATP [ATP(4−)]: CHEBI:30616; formula C10H12N5O13P3, charge -4; SMILES Nc1ncnc2c1ncn2[C@@H]1O[C@H](COP(=O)([O-])OP(=O)([O-])OP(=O)([O-])[O-])[C@@H](O)[C@H]1O
Reaction SMILES (left to right): N=C1C2=C(N=CN1[C@@H]1O[C@H](COP(=O)([O-])[O-])[C@@H](O)[C@H]1O)N([C@@H]1O[C@H](COP(=O)([O-])OP(=O)([O-])OP(=O)([O-])[O-])[C@@H](O)[C@H]1O)C=N2.O=P([O-])([O-])OP(=O)([O-])O>>O=P([O-])([O-])OC[C@H]1O[C@H](OP(=O)([O-])OP(=O)([O-])[O-])[C@H](O)[C@@H]1O.NC1=NC=NC2=C1N=CN2[C@@H]1O[C@H](COP(=O)([O-])OP(=O)([O-])OP(=O)([O-])[O-])[C@@H](O)[C@H]1O
Status: approved, chemically balanced.
Gene Ontology function: GO:0003879 ATP phosphoribosyltransferase activity
Cross-references: EcoCyc ATPPHOSPHORIBOSYLTRANS-RXN; MetaCyc ATPPHOSPHORIBOSYLTRANS-RXN; KEGG R01071

Enzymes curated in Swiss-Prot (532 proteins, 530 organisms):
- Arabidopsis thaliana (Mouse-ear cress): HISN1B, ATP phosphoribosyltransferase 2, chloroplastic (Q8GSJ1; experimental; PMID:10712555); HISN1A, ATP phosphoribosyltransferase 1, chloroplastic (Q9S762; experimental; PMID:10712555)
- Escherichia coli (strain K12): hisG, ATP phosphoribosyltransferase (P60757; experimental; PMID:4909873)
- Salmonella typhimurium (strain LT2 / SGSC1412 / ATCC 700720): hisG, ATP phosphoribosyltransferase (P00499; experimental; PMID:13682989)
- Acaryochloris marina (strain MBIC 11017): hisG, ATP phosphoribosyltransferase (B0C9G3; by sequence model)
- Acetivibrio thermocellus (strain ATCC 27405 / DSM 1237 / JCM 9322 / NBRC 103400 / NCIMB 10682 / NRRL B-4536 / VPI 7372) (Clostridium thermocellum): hisG, ATP phosphoribosyltransferase (A3DJF0; by sequence model)
- Acidithiobacillus ferrooxidans (strain ATCC 23270 / DSM 14882 / CIP 104768 / NCIMB 8455) (Ferrobacillus ferrooxidans (strain ATCC 23270)): hisG, ATP phosphoribosyltransferase (B7JA13; by sequence model)
- Acidithiobacillus ferrooxidans (strain ATCC 53993 / BNL-5-31) (Leptospirillum ferrooxidans (ATCC 53993)): hisG, ATP phosphoribosyltransferase (B5EQE6; by sequence model)
- Acidovorax ebreus (strain TPSY) (Diaphorobacter sp. (strain TPSY)): hisG, ATP phosphoribosyltransferase (B9MDV1; by sequence model)
- Acidovorax sp. (strain JS42): hisG, ATP phosphoribosyltransferase (A1W428; by sequence model)
- Acinetobacter baylyi (strain ATCC 33305 / BD413 / ADP1): hisG, ATP phosphoribosyltransferase (Q6FEC9; by sequence model)
- Actinobacillus pleuropneumoniae serotype 3 (strain JL03): hisG, ATP phosphoribosyltransferase (B0BU47; by sequence model)
- Actinobacillus pleuropneumoniae serotype 5b (strain L20): hisG, ATP phosphoribosyltransferase (A3N3V7; by sequence model)
- Actinobacillus pleuropneumoniae serotype 7 (strain AP76): hisG, ATP phosphoribosyltransferase (B3GZG5; by sequence model)
- Aeromonas hydrophila subsp. hydrophila (strain ATCC 7966 / DSM 30187 / BCRC 13018 / CCUG 14551 / JCM 1027 / KCTC 2358 / NCIMB 9240 / NCTC 8049): hisG, ATP phosphoribosyltransferase (A0KKB9; by sequence model)
- Aeromonas salmonicida (strain A449): hisG, ATP phosphoribosyltransferase (A4SMP5; by sequence model)
- Afipia carboxidovorans (strain ATCC 49405 / DSM 1227 / KCTC 32145 / OM5) (Oligotropha carboxidovorans): hisG, ATP phosphoribosyltransferase (B6JIW1; by sequence model)
- Agrobacterium fabrum (strain C58 / ATCC 33970) (Agrobacterium tumefaciens (strain C58)): hisG, ATP phosphoribosyltransferase (Q8UHK1; by sequence model)
- Albidiferax ferrireducens (strain ATCC BAA-621 / DSM 15236 / T118) (Rhodoferax ferrireducens): hisG, ATP phosphoribosyltransferase (Q21U97; by sequence model)
- Alcanivorax borkumensis (strain ATCC 700651 / DSM 11573 / NCIMB 13689 / SK2): hisG, ATP phosphoribosyltransferase (Q0VS39; by sequence model)
- Aliivibrio fischeri (strain ATCC 700601 / ES114) (Vibrio fischeri): hisG, ATP phosphoribosyltransferase (Q5E639; by sequence model)
- Aliivibrio fischeri (strain MJ11) (Vibrio fischeri): hisG, ATP phosphoribosyltransferase (B5FD98; by sequence model)
- Aliivibrio salmonicida (strain LFI1238) (Vibrio salmonicida (strain LFI1238)): hisG, ATP phosphoribosyltransferase (B6EJ87; by sequence model)
- Alkalilimnicola ehrlichii (strain ATCC BAA-1101 / DSM 17681 / MLHE-1): hisG, ATP phosphoribosyltransferase (Q0A6H9; by sequence model)
- Alkaliphilus metalliredigens (strain QYMF): hisG, ATP phosphoribosyltransferase (A6TKT0; by sequence model)
- Anaeromyxobacter dehalogenans (strain 2CP-C): hisG, ATP phosphoribosyltransferase (Q2IMV6; by sequence model)
- Anaeromyxobacter dehalogenans (strain ATCC BAA-258 / DSM 21875 / 2CP-1): hisG, ATP phosphoribosyltransferase (B8JAT9; by sequence model)
- Anaeromyxobacter sp. (strain Fw109-5): hisG, ATP phosphoribosyltransferase (A7HI48; by sequence model)
- Anaeromyxobacter sp. (strain K): hisG, ATP phosphoribosyltransferase (B4UAY5; by sequence model)
- Anoxybacillus flavithermus (strain DSM 21510 / WK1): hisG, ATP phosphoribosyltransferase (B7GL41; by sequence model)
- Aquifex aeolicus (strain VF5): hisG, ATP phosphoribosyltransferase (O67543)
- Archaeoglobus fulgidus (strain ATCC 49558 / DSM 4304 / JCM 9628 / NBRC 100126 / VC-16): hisG, ATP phosphoribosyltransferase (O29665)
- Aromatoleum aromaticum (strain DSM 19018 / LMG 30748 / EbN1) (Azoarcus sp. (strain EbN1)): hisG, ATP phosphoribosyltransferase (Q5P789; by sequence model)
- Arthrobacter sp. (strain FB24): hisG, ATP phosphoribosyltransferase (A0JVK4; by sequence model)
- Azoarcus olearius: hisG, ATP phosphoribosyltransferase (A1K3M9; by sequence model)
- Azobacteroides pseudotrichonymphae genomovar. CFP2: hisG, ATP phosphoribosyltransferase (B6YQ21; by sequence model)
- Azotobacter vinelandii (strain DJ / ATCC BAA-1303): hisG, ATP phosphoribosyltransferase (C1DQ66; by sequence model)
- Bacillus anthracis: hisG, ATP phosphoribosyltransferase (Q81T63; by sequence model)
- Bacillus anthracis (strain A0248): hisG, ATP phosphoribosyltransferase (C3P501; by sequence model)
- Bacillus anthracis (strain CDC 684 / NRRL 3495): hisG, ATP phosphoribosyltransferase (C3L9Q2; by sequence model)
- Bacillus cereus (strain 03BB102): hisG, ATP phosphoribosyltransferase (C1EMQ2; by sequence model)
- Bacillus cereus (strain AH187): hisG, ATP phosphoribosyltransferase (B7HKC9; by sequence model)
- Bacillus cereus (strain AH820): hisG, ATP phosphoribosyltransferase (B7JFZ0; by sequence model)
- Bacillus cereus (strain ATCC 10987 / NRS 248): hisG, ATP phosphoribosyltransferase (P62366; by sequence model)
- Bacillus cereus (strain ATCC 14579 / DSM 31 / CCUG 7414 / JCM 2152 / NBRC 15305 / NCIMB 9373 / NCTC 2599 / NRRL B-3711): hisG, ATP phosphoribosyltransferase (Q81G07; by sequence model)
- Bacillus cereus (strain B4264): hisG, ATP phosphoribosyltransferase (B7HHG0; by sequence model)
- Bacillus cereus (strain G9842): hisG, ATP phosphoribosyltransferase (B7IN98; by sequence model)
- Bacillus cereus (strain Q1): hisG, ATP phosphoribosyltransferase (B9IUZ5; by sequence model)
- Bacillus cereus (strain ZK / E33L): hisG, ATP phosphoribosyltransferase (Q63DX3; by sequence model)
- Bacillus cytotoxicus (strain DSM 22905 / CIP 110041 / 391-98 / NVH 391-98): hisG, ATP phosphoribosyltransferase (A7GMU5; by sequence model)
- Bacillus licheniformis (strain ATCC 14580 / DSM 13 / JCM 2505 / CCUG 7422 / NBRC 12200 / NCIMB 9375 / NCTC 10341 / NRRL NRS-1264 / Gibson 46): hisG, ATP phosphoribosyltransferase (Q65EF8; by sequence model)
- Bacillus mycoides (strain KBAB4) (Bacillus weihenstephanensis): hisG, ATP phosphoribosyltransferase (A9VLH2; by sequence model)
- Bacillus pumilus (strain SAFR-032): hisG, ATP phosphoribosyltransferase (A8FHR4; by sequence model)
- Bacillus subtilis (strain 168): hisG, ATP phosphoribosyltransferase (O34520)
- Bacillus thuringiensis subsp. konkukian (strain 97-27): hisG, ATP phosphoribosyltransferase (Q6HLE8; by sequence model)
- Bacillus velezensis (strain DSM 23117 / BGSC 10A6 / LMG 26770 / FZB42) (Bacillus amyloliquefaciens subsp. plantarum): hisG, ATP phosphoribosyltransferase (A7Z967; by sequence model)
- Bacteroides fragilis (strain ATCC 25285 / DSM 2151 / CCUG 4856 / JCM 11019 / LMG 10263 / NCTC 9343 / Onslow / VPI 2553 / EN-2): hisG, ATP phosphoribosyltransferase (Q5LAZ7; by sequence model)
- Bacteroides fragilis (strain YCH46): hisG, ATP phosphoribosyltransferase (Q64RE6; by sequence model)
- Bacteroides thetaiotaomicron (strain ATCC 29148 / DSM 2079 / JCM 5827 / CCUG 10774 / NCTC 10582 / VPI-5482 / E50): hisG, ATP phosphoribosyltransferase (Q8ABB0; by sequence model)
- Baumannia cicadellinicola subsp. Homalodisca coagulata: hisG, ATP phosphoribosyltransferase (Q1LT66; by sequence model)
- Bifidobacterium adolescentis (strain ATCC 15703 / DSM 20083 / NCTC 11814 / E194a): hisG, ATP phosphoribosyltransferase (A1A1J3; by sequence model)
- Bifidobacterium animalis subsp. lactis (strain AD011): hisG, ATP phosphoribosyltransferase (B8DUC3; by sequence model)
- Bifidobacterium longum (strain DJO10A): hisG, ATP phosphoribosyltransferase (B3DS05; by sequence model)
- Bifidobacterium longum (strain NCC 2705): hisG, ATP phosphoribosyltransferase (Q8G695; by sequence model)
- Bifidobacterium longum subsp. infantis (strain ATCC 15697 / DSM 20088 / JCM 1222 / NCTC 11817 / S12): hisG, ATP phosphoribosyltransferase (B7GRM4; by sequence model)
- Blochmanniella floridana: hisG, ATP phosphoribosyltransferase (Q7VQX1; by sequence model)
- Blochmanniella pennsylvanica (strain BPEN): hisG, ATP phosphoribosyltransferase (Q492K4; by sequence model)
- Bordetella avium (strain 197N): hisG, ATP phosphoribosyltransferase (Q2KTT7; by sequence model)
- Bordetella bronchiseptica (strain ATCC BAA-588 / NCTC 13252 / RB50) (Alcaligenes bronchisepticus): hisG, ATP phosphoribosyltransferase (Q7WDY5; by sequence model)
- Bordetella parapertussis (strain 12822 / ATCC BAA-587 / NCTC 13253): hisG, ATP phosphoribosyltransferase (Q7W2Y5; by sequence model)
- Bordetella pertussis (strain Tohama I / ATCC BAA-589 / NCTC 13251): hisG, ATP phosphoribosyltransferase (Q7VSZ2; by sequence model)
- Brachyspira hyodysenteriae (strain ATCC 49526 / WA1): hisG, ATP phosphoribosyltransferase (C0QWY0; by sequence model)
- Bradyrhizobium diazoefficiens (strain JCM 10833 / BCRC 13528 / IAM 13628 / NBRC 14792 / USDA 110): hisG, ATP phosphoribosyltransferase (Q89DB4; by sequence model)
- Bradyrhizobium sp. (strain BTAi1 / ATCC BAA-1182): hisG, ATP phosphoribosyltransferase (A5ECJ5; by sequence model)
- Bradyrhizobium sp. (strain ORS 278): hisG, ATP phosphoribosyltransferase (A4Z0T3; by sequence model)
- Brucella abortus (strain 2308): hisG, ATP phosphoribosyltransferase (Q2YIJ9; by sequence model)
- Brucella abortus (strain S19): hisG, ATP phosphoribosyltransferase (B2SCY9; by sequence model)
- Brucella abortus biovar 1 (strain 9-941): hisG, ATP phosphoribosyltransferase (Q579Q6; by sequence model)
- Brucella anthropi (strain ATCC 49188 / DSM 6882 / CCUG 24695 / JCM 21032 / LMG 3331 / NBRC 15819 / NCTC 12168 / Alc 37) (Ochrobactrum anthropi): hisG, ATP phosphoribosyltransferase (A6X3C3; by sequence model)
- Brucella canis (strain ATCC 23365 / NCTC 10854 / RM-666): hisG, ATP phosphoribosyltransferase (A9MDU6; by sequence model)
- Brucella melitensis biotype 1 (strain ATCC 23456 / CCUG 17765 / NCTC 10094 / 16M): hisG, ATP phosphoribosyltransferase (Q8YB47)
- Brucella melitensis biotype 2 (strain ATCC 23457): hisG, ATP phosphoribosyltransferase (C0RKC9; by sequence model)
- Brucella ovis (strain ATCC 25840 / 63/290 / NCTC 10512): hisG, ATP phosphoribosyltransferase (A5VTT6; by sequence model)
- Brucella suis (strain ATCC 23445 / NCTC 10510): hisG, ATP phosphoribosyltransferase (A9WXP5; by sequence model)
- Brucella suis biovar 1 (strain 1330): hisG, ATP phosphoribosyltransferase (Q8FX92; by sequence model)
- Buchnera aphidicola subsp. Acyrthosiphon pisum (strain 5A): hisG, ATP phosphoribosyltransferase (B8D8Q1; by sequence model)
- Buchnera aphidicola subsp. Acyrthosiphon pisum (strain APS) (Acyrthosiphon pisum symbiotic bacterium): hisG, ATP phosphoribosyltransferase (P57200)
- Buchnera aphidicola subsp. Acyrthosiphon pisum (strain Tuc7): hisG, ATP phosphoribosyltransferase (B8D705; by sequence model)
- Buchnera aphidicola subsp. Baizongia pistaciae (strain Bp): hisG, ATP phosphoribosyltransferase (P59453; by sequence model)
- Buchnera aphidicola subsp. Diuraphis noxia: hisG, ATP phosphoribosyltransferase (Q9RQ89; by sequence model)
- Buchnera aphidicola subsp. Melaphis rhois: hisG, ATP phosphoribosyltransferase (Q9RQ83; by sequence model)
- Buchnera aphidicola subsp. Schizaphis graminum (strain Sg): hisG, ATP phosphoribosyltransferase (Q9ZHE7)
- Buchnera aphidicola subsp. Schlechtendalia chinensis: hisG, ATP phosphoribosyltransferase (Q9RQ86; by sequence model)
- Burkholderia ambifaria (strain ATCC BAA-244 / DSM 16087 / CCUG 44356 / LMG 19182 / AMMD) (Burkholderia cepacia (strain AMMD)): hisG, ATP phosphoribosyltransferase (Q0BIX1; by sequence model)
- Burkholderia ambifaria (strain MC40-6): hisG, ATP phosphoribosyltransferase (B1YRV4; by sequence model)
- Burkholderia cenocepacia (strain ATCC BAA-245 / DSM 16553 / LMG 16656 / NCTC 13227 / J2315 / CF5610) (Burkholderia cepacia (strain J2315)): hisG, ATP phosphoribosyltransferase (B4E634; by sequence model)
- Burkholderia cenocepacia (strain HI2424): hisG, ATP phosphoribosyltransferase (A0K3V1; by sequence model)
- Burkholderia lata (strain ATCC 17760 / DSM 23089 / LMG 22485 / NCIMB 9086 / R18194 / 383): hisG, ATP phosphoribosyltransferase (Q39K92; by sequence model)
- Burkholderia mallei (strain ATCC 23344): hisG, ATP phosphoribosyltransferase (Q62GD8; by sequence model)
- Burkholderia mallei (strain NCTC 10229): hisG, ATP phosphoribosyltransferase (A2S747; by sequence model)
- Burkholderia mallei (strain NCTC 10247): hisG, ATP phosphoribosyltransferase (A3MPV1; by sequence model)
- Burkholderia mallei (strain SAVP1): hisG, ATP phosphoribosyltransferase (A1V8G8; by sequence model)
- Burkholderia multivorans (strain ATCC 17616 / 249): hisG, ATP phosphoribosyltransferase (Q845V4; by sequence model)
- Burkholderia orbicola (strain AU 1054): hisG, ATP phosphoribosyltransferase (Q1BS24; by sequence model)
- Burkholderia orbicola (strain MC0-3): hisG, ATP phosphoribosyltransferase (B1JU98; by sequence model)
- Burkholderia pseudomallei (strain 1106a): hisG, ATP phosphoribosyltransferase (A3P034; by sequence model)
- Burkholderia pseudomallei (strain 1710b): hisG, ATP phosphoribosyltransferase (Q3JMZ5; by sequence model)
- Burkholderia pseudomallei (strain 668): hisG, ATP phosphoribosyltransferase (A3NEA0; by sequence model)
- Burkholderia pseudomallei (strain K96243): hisG, ATP phosphoribosyltransferase (Q63Q85; by sequence model)
- Burkholderia thailandensis (strain ATCC 700388 / DSM 13276 / CCUG 48851 / CIP 106301 / E264): hisG, ATP phosphoribosyltransferase (Q2SUA1; by sequence model)
- Burkholderia vietnamiensis (strain G4 / LMG 22486) (Burkholderia cepacia (strain R1808)): hisG, ATP phosphoribosyltransferase (A4JAW2; by sequence model)
- Caldanaerobacter subterraneus subsp. tengcongensis (strain DSM 15242 / JCM 11007 / NBRC 100824 / MB4) (Thermoanaerobacter tengcongensis): hisG, ATP phosphoribosyltransferase (Q8R881; by sequence model)
- Caldicellulosiruptor bescii (strain ATCC BAA-1888 / DSM 6725 / KCTC 15123 / Z-1320) (Anaerocellum thermophilum): hisG, ATP phosphoribosyltransferase (B9MJR9; by sequence model)
- Caldicellulosiruptor saccharolyticus (strain ATCC 43494 / DSM 8903 / Tp8T 6331): hisG, ATP phosphoribosyltransferase (A4XL26; by sequence model)
- Campylobacter concisus (strain 13826): hisG, ATP phosphoribosyltransferase (A7ZF95; by sequence model)
- Campylobacter curvus (strain 525.92): hisG, ATP phosphoribosyltransferase (A7GX39; by sequence model)
- Campylobacter fetus subsp. fetus (strain 82-40): hisG, ATP phosphoribosyltransferase (A0RQ26; by sequence model)
- Campylobacter jejuni (strain RM1221): hisG, ATP phosphoribosyltransferase (Q5HSJ4; by sequence model)
- Campylobacter jejuni subsp. doylei (strain ATCC BAA-1458 / RM4099 / 269.97): hisG, ATP phosphoribosyltransferase (A7H5U7; by sequence model)
- Campylobacter jejuni subsp. jejuni serotype O:2 (strain ATCC 700819 / NCTC 11168): hisG, ATP phosphoribosyltransferase (Q9PM78; by sequence model)
- Campylobacter jejuni subsp. jejuni serotype O:23/36 (strain 81-176): hisG, ATP phosphoribosyltransferase (A1W1J9; by sequence model)
- Campylobacter jejuni subsp. jejuni serotype O:6 (strain 81116 / NCTC 11828): hisG, ATP phosphoribosyltransferase (A8FNQ9; by sequence model)
- Campylobacter lari (strain RM2100 / D67 / ATCC BAA-1060): hisG, ATP phosphoribosyltransferase (B9KEH8; by sequence model)
- Candida albicans (strain SC5314 / ATCC MYA-2876) (Yeast): HIS1, ATP phosphoribosyltransferase (P46586; curator inference; PMID:7489899)
- Candida glabrata (strain ATCC 2001 / BCRC 20586 / JCM 3761 / NBRC 0622 / NRRL Y-65 / CBS 138) (Yeast) (Nakaseomyces glabratus): HIS1, ATP phosphoribosyltransferase (Q6FLT7)
- Carboxydothermus hydrogenoformans (strain ATCC BAA-161 / DSM 6008 / Z-2901): hisG, ATP phosphoribosyltransferase (Q3AD54; by sequence model)
- Caulobacter vibrioides (strain ATCC 19089 / CIP 103742 / CB 15) (Caulobacter crescentus): hisG, ATP phosphoribosyltransferase (Q9A2P5)
- Caulobacter vibrioides (strain NA1000 / CB15N) (Caulobacter crescentus): hisG, ATP phosphoribosyltransferase (B8H5P6; by sequence model)
- Cereibacter sphaeroides (strain ATCC 17023 / DSM 158 / JCM 6121 / CCUG 31486 / LMG 2827 / NBRC 12203 / NCIMB 8253 / ATH 2.4.1.) (Rhodobacter sphaeroides): hisG, ATP phosphoribosyltransferase (O08385)
- Chelativorans sp. (strain BNC1): hisG, ATP phosphoribosyltransferase (Q11LA2)
- Chlorobaculum parvum (strain DSM 263 / NCIMB 8327) (Chlorobium vibrioforme subsp. thiosulfatophilum): hisG, ATP phosphoribosyltransferase (B3QR09; by sequence model)
- Chlorobaculum tepidum (strain ATCC 49652 / DSM 12025 / NBRC 103806 / TLS) (Chlorobium tepidum): hisG, ATP phosphoribosyltransferase (Q8KB10; by sequence model)
- Chlorobium chlorochromatii (strain CaD3): hisG, ATP phosphoribosyltransferase (Q3AU36; by sequence model)
- Chlorobium luteolum (strain DSM 273 / BCRC 81028 / 2530) (Pelodictyon luteolum): hisG, ATP phosphoribosyltransferase (Q3B6A2; by sequence model)
- Chlorobium phaeobacteroides (strain DSM 266 / SMG 266 / 2430): hisG, ATP phosphoribosyltransferase (A1BIW8; by sequence model)
- Chlorobium phaeovibrioides (strain DSM 265 / 1930) (Prosthecochloris vibrioformis (strain DSM 265)): hisG, ATP phosphoribosyltransferase (A4SCX0; by sequence model)
- Chromobacterium violaceum (strain ATCC 12472 / DSM 30191 / JCM 1249 / CCUG 213 / NBRC 12614 / NCIMB 9131 / NCTC 9757 / MK): hisG, ATP phosphoribosyltransferase (Q7P0F7; by sequence model)
- Chromohalobacter israelensis (strain ATCC BAA-138 / DSM 3043 / CIP 106854 / NCIMB 13768 / 1H11) (Chromohalobacter salexigens): hisG, ATP phosphoribosyltransferase (Q1QVE4; by sequence model)
- Citrifermentans bemidjiense (strain ATCC BAA-1014 / DSM 16622 / JCM 12645 / Bem) (Geobacter bemidjiensis): hisG, ATP phosphoribosyltransferase (B5EDS0; by sequence model)
- Clostridioides difficile (strain 630) (Peptoclostridium difficile): hisG, ATP phosphoribosyltransferase (Q18C67; by sequence model)
- Clostridium acetobutylicum (strain ATCC 824 / DSM 792 / JCM 1419 / IAM 19013 / LMG 5710 / NBRC 13948 / NRRL B-527 / VKM B-1787 / 2291 / W): hisG, ATP phosphoribosyltransferase (Q97KI3)
- Clostridium botulinum (strain 657 / Type Ba4): hisG, ATP phosphoribosyltransferase (C3KVX0; by sequence model)
- Clostridium botulinum (strain ATCC 19397 / Type A): hisG, ATP phosphoribosyltransferase (A7FU76; by sequence model)
- Clostridium botulinum (strain Kyoto / Type A2): hisG, ATP phosphoribosyltransferase (C1FN36; by sequence model)
- Clostridium botulinum (strain Langeland / NCTC 10281 / Type F): hisG, ATP phosphoribosyltransferase (A7GDQ1; by sequence model)
- Clostridium botulinum (strain Okra / Type B1): hisG, ATP phosphoribosyltransferase (B1ILA4; by sequence model)
- Clostridium kluyveri (strain ATCC 8527 / DSM 555 / NBRC 12016 / NCIMB 10680 / K1): hisG, ATP phosphoribosyltransferase (A5N7Q5; by sequence model)
- Clostridium kluyveri (strain NBRC 12016): hisG, ATP phosphoribosyltransferase (B9E166; by sequence model)
- Clostridium novyi (strain NT): hisG, ATP phosphoribosyltransferase (A0PXP3; by sequence model)
- Corynebacterium aurimucosum (strain ATCC 700975 / DSM 44827 / CIP 107346 / CN-1) (Corynebacterium nigricans): hisG, ATP phosphoribosyltransferase (C3PG93; by sequence model)
- Corynebacterium diphtheriae (strain ATCC 700971 / NCTC 13129 / Biotype gravis): hisG, ATP phosphoribosyltransferase (P60803; by sequence model)
- Corynebacterium efficiens (strain DSM 44549 / YS-314 / AJ 12310 / JCM 11189 / NBRC 100395): hisG, ATP phosphoribosyltransferase (Q8FTD5; by sequence model)
- Corynebacterium glutamicum (strain ATCC 13032 / DSM 20300 / JCM 1318 / BCRC 11384 / CCUG 27702 / LMG 3730 / NBRC 12168 / NCIMB 10025 / NRRL B-2784 / 534): hisG, ATP phosphoribosyltransferase (Q9Z472)
- Corynebacterium glutamicum (strain R): hisG, ATP phosphoribosyltransferase (A4QE90; by sequence model)
- Corynebacterium jeikeium (strain K411): hisG, ATP phosphoribosyltransferase (Q4JVP1; by sequence model)
- Corynebacterium kroppenstedtii (strain DSM 44385 / JCM 11950 / CIP 105744 / CCUG 35717): hisG, ATP phosphoribosyltransferase (C4LIL5; by sequence model)
- Crocosphaera subtropica (strain ATCC 51142 / BH68) (Cyanothece sp. (strain ATCC 51142)): hisG, ATP phosphoribosyltransferase (B1WSL8; by sequence model)
- Cupriavidus metallidurans (strain ATCC 43123 / DSM 2839 / NBRC 102507 / CH34) (Ralstonia metallidurans): hisG, ATP phosphoribosyltransferase (Q1LIA5; by sequence model)
- Cupriavidus necator (strain ATCC 17699 / DSM 428 / KCTC 22496 / NCIMB 10442 / H16 / Stanier 337) (Ralstonia eutropha): hisG, ATP phosphoribosyltransferase (Q0K686; by sequence model)
- Cupriavidus pinatubonensis (strain JMP 134 / LMG 1197) (Cupriavidus necator (strain JMP 134)): hisG, ATP phosphoribosyltransferase (Q46WL1; by sequence model)
- Cupriavidus taiwanensis (strain DSM 17343 / BCRC 17206 / CCUG 44338 / CIP 107171 / LMG 19424 / R1) (Ralstonia taiwanensis (strain LMG 19424)): hisG, ATP phosphoribosyltransferase (B3R7A1; by sequence model)
- Cyanothece sp. (strain PCC 7425 / ATCC 29141): hisG, ATP phosphoribosyltransferase (B8HQZ8; by sequence model)
- Cytophaga hutchinsonii (strain ATCC 33406 / DSM 1761 / CIP 103989 / NBRC 15051 / NCIMB 9469 / D465): hisG, ATP phosphoribosyltransferase (Q11TY6; by sequence model)
- Debaryomyces hansenii (strain ATCC 36239 / CBS 767 / BCRC 21394 / JCM 1990 / NBRC 0083 / IGC 2968) (Yeast) (Torulaspora hansenii): HIS1, ATP phosphoribosyltransferase (Q6BRU4)
- Dechloromonas aromatica (strain RCB): hisG, ATP phosphoribosyltransferase (Q47AL4; by sequence model)
- Deinococcus deserti (strain DSM 17065 / CIP 109153 / LMG 22923 / VCD115): hisG, ATP phosphoribosyltransferase (C1CVJ5; by sequence model)
- Deinococcus geothermalis (strain DSM 11300 / CIP 105573 / AG-3a): hisG, ATP phosphoribosyltransferase (Q1J0A0; by sequence model)
- Deinococcus radiodurans (strain ATCC 13939 / DSM 20539 / JCM 16871 / CCUG 27074 / LMG 4051 / NBRC 15346 / NCIMB 9279 / VKM B-1422 / R1): hisG, ATP phosphoribosyltransferase (Q9RUE2)
- Desulfatibacillum aliphaticivorans: hisG, ATP phosphoribosyltransferase (B8FLE8; by sequence model)
- Desulfitobacterium hafniense (strain DSM 10664 / DCB-2): hisG, ATP phosphoribosyltransferase (B8FP18; by sequence model)
- Desulfitobacterium hafniense (strain Y51): hisG, ATP phosphoribosyltransferase (Q24QI9; by sequence model)
- Desulforudis audaxviator (strain MP104C): hisG, ATP phosphoribosyltransferase (B1I190; by sequence model)
- Desulfosudis oleivorans (strain DSM 6200 / JCM 39069 / Hxd3) (Desulfococcus oleovorans): hisG, ATP phosphoribosyltransferase (A8ZXG7; by sequence model)
- Dictyoglomus thermophilum (strain ATCC 35947 / DSM 3960 / H-6-12): hisG, ATP phosphoribosyltransferase (B5YE84; by sequence model)
- Dictyoglomus turgidum (strain DSM 6724 / Z-1310): hisG, ATP phosphoribosyltransferase (B8E2C2)
- Ectopseudomonas mendocina (strain ymp) (Pseudomonas mendocina): hisG, ATP phosphoribosyltransferase (A4XQN5; by sequence model)
- Edwardsiella ictaluri (strain 93-146): hisG, ATP phosphoribosyltransferase (C5BG10; by sequence model)
- Enterobacter sp. (strain 638): hisG, ATP phosphoribosyltransferase (A4WC68; by sequence model)
- Eremothecium gossypii (strain ATCC 10895 / CBS 109.51 / FGSC 9923 / NRRL Y-1056) (Yeast) (Ashbya gossypii): HIS1, ATP phosphoribosyltransferase (Q75AK8)
- Erwinia tasmaniensis (strain DSM 17950 / CFBP 7177 / CIP 109463 / NCPPB 4357 / Et1/99): hisG, ATP phosphoribosyltransferase (B2VFL7; by sequence model)
- Escherichia coli (strain 55989 / EAEC): hisG, ATP phosphoribosyltransferase (B7L9P6; by sequence model)
- Escherichia coli (strain ATCC 8739 / DSM 1576 / NBRC 3972 / NCIMB 8545 / WDCM 00012 / Crooks): hisG, ATP phosphoribosyltransferase (B1IZ55; by sequence model)
- Escherichia coli (strain K12 / DH10B): hisG, ATP phosphoribosyltransferase (B1X6V6; by sequence model)
- Escherichia coli (strain K12 / MC4100 / BW2952): hisG, ATP phosphoribosyltransferase (C4ZSA8; by sequence model)
- Escherichia coli (strain SE11): hisG, ATP phosphoribosyltransferase (B6I846; by sequence model)
- Escherichia coli (strain SMS-3-5 / SECEC): hisG, ATP phosphoribosyltransferase (B1LP22; by sequence model)
- Escherichia coli (strain UTI89 / UPEC): hisG, ATP phosphoribosyltransferase (Q1RA54; by sequence model)
- Escherichia coli O127:H6 (strain E2348/69 / EPEC): hisG, ATP phosphoribosyltransferase (B7UT56; by sequence model)
- Escherichia coli O139:H28 (strain E24377A / ETEC): hisG, ATP phosphoribosyltransferase (A7ZNJ1; by sequence model)
- Escherichia coli O157:H7: hisG, ATP phosphoribosyltransferase (Q8X8T4; by sequence model)
- Escherichia coli O157:H7 (strain EC4115 / EHEC): hisG, ATP phosphoribosyltransferase (B5YU75; by sequence model)
- Escherichia coli O17:K52:H18 (strain UMN026 / ExPEC): hisG, ATP phosphoribosyltransferase (B7NC59; by sequence model)
- Escherichia coli O1:K1 / APEC: hisG, ATP phosphoribosyltransferase (A1ACN1; by sequence model)
- Escherichia coli O45:K1 (strain S88 / ExPEC): hisG, ATP phosphoribosyltransferase (B7MDH3; by sequence model)
- Escherichia coli O6:H1 (strain CFT073 / ATCC 700928 / UPEC): hisG, ATP phosphoribosyltransferase (P60758)
- Escherichia coli O6:K15:H31 (strain 536 / UPEC): hisG, ATP phosphoribosyltransferase (Q0TG68; by sequence model)
- Escherichia coli O7:K1 (strain IAI39 / ExPEC): hisG, ATP phosphoribosyltransferase (B7NQH1; by sequence model)
- Escherichia coli O8 (strain IAI1): hisG, ATP phosphoribosyltransferase (B7M3Z8; by sequence model)
- Escherichia coli O81 (strain ED1a): hisG, ATP phosphoribosyltransferase (B7MWT8; by sequence model)
- Escherichia coli O9:H4 (strain HS): hisG, ATP phosphoribosyltransferase (A8A1P3; by sequence model)
- Escherichia fergusonii (strain ATCC 35469 / DSM 13698 / CCUG 18766 / IAM 14443 / JCM 21226 / LMG 7866 / NBRC 102419 / NCTC 12128 / CDC 0568-73): hisG, ATP phosphoribosyltransferase (B7LUF0; by sequence model)
- Gemmatimonas aurantiaca (strain DSM 14586 / JCM 11422 / NBRC 100505 / T-27): hisG, ATP phosphoribosyltransferase (C1A4M2; by sequence model)
- Geobacillus kaustophilus (strain HTA426): hisG, ATP phosphoribosyltransferase (Q5KVC5; by sequence model)
- Geobacillus sp. (strain WCH70): hisG, ATP phosphoribosyltransferase (C5D7P3; by sequence model)
- Geobacillus thermodenitrificans (strain NG80-2): hisG, ATP phosphoribosyltransferase (A4ISR7; by sequence model)
- Geobacter metallireducens (strain ATCC 53774 / DSM 7210 / GS-15): hisG, ATP phosphoribosyltransferase (Q39YP8; by sequence model)
- Geobacter sp. (strain M21): hisG, ATP phosphoribosyltransferase (C6E7G0; by sequence model)
- Geobacter sulfurreducens (strain ATCC 51573 / DSM 12127 / PCA): hisG1, ATP phosphoribosyltransferase 1 (P60804; by sequence model); hisG2, ATP phosphoribosyltransferase 2 (P60836)
- Geotalea daltonii (strain DSM 22248 / JCM 15807 / FRC-32) (Geobacter daltonii): hisG, ATP phosphoribosyltransferase (B9M8U7; by sequence model)
- Geotalea uraniireducens (strain Rf4) (Geobacter uraniireducens): hisG, ATP phosphoribosyltransferase (A5G6I5; by sequence model)
- Gloeobacter violaceus (strain ATCC 29082 / PCC 7421): hisG, ATP phosphoribosyltransferase (Q7NFZ1; by sequence model)
- Gloeothece citriformis (strain PCC 7424) (Cyanothece sp. (strain PCC 7424)): hisG, ATP phosphoribosyltransferase (B7KGT7; by sequence model)
- Gluconobacter oxydans (strain 621H) (Gluconobacter suboxydans): hisG, ATP phosphoribosyltransferase (Q5FS84; by sequence model)
- Haemophilus influenzae (strain 86-028NP): hisG, ATP phosphoribosyltransferase (Q4QN75; by sequence model)
- Haemophilus influenzae (strain ATCC 51907 / DSM 11121 / KW20 / Rd): hisG, ATP phosphoribosyltransferase (P43853)
- Haemophilus influenzae (strain PittEE): hisG, ATP phosphoribosyltransferase (A5UA21; by sequence model)
- Haemophilus influenzae (strain PittGG): hisG, ATP phosphoribosyltransferase (A5UGY0; by sequence model)
- Hahella chejuensis (strain KCTC 2396): hisG, ATP phosphoribosyltransferase (Q2SBJ5; by sequence model)
- Halalkalibacterium halodurans (strain ATCC BAA-125 / DSM 18197 / FERM 7344 / JCM 9153 / C-125) (Bacillus halodurans): hisG, ATP phosphoribosyltransferase (Q9K6Z1)
- Haloarcula marismortui (strain ATCC 43049 / DSM 3752 / JCM 8966 / VKM B-1809) (Halobacterium marismortui): hisG, ATP phosphoribosyltransferase (Q5UYR5; by sequence model)
- Halobacterium salinarum (strain ATCC 29341 / DSM 671 / R1): hisG, ATP phosphoribosyltransferase (B0R7E9; by sequence model)
- Halobacterium salinarum (strain ATCC 700922 / JCM 11081 / NRC-1) (Halobacterium halobium): hisG, ATP phosphoribosyltransferase (Q9HN53; by sequence model)
- Haloquadratum walsbyi (strain DSM 16790 / HBSQ001): hisG, ATP phosphoribosyltransferase (Q18EV8; by sequence model)
- Halorhodospira halophila (strain DSM 244 / SL1) (Ectothiorhodospira halophila (strain DSM 244 / SL1)): hisG, ATP phosphoribosyltransferase (A1WYW5; by sequence model)
- Halorubrum lacusprofundi (strain ATCC 49239 / DSM 5036 / JCM 8891 / ACAM 34): hisG, ATP phosphoribosyltransferase (B9LU14; by sequence model)
- Halothermothrix orenii (strain H 168 / OCM 544 / DSM 9562): hisG, ATP phosphoribosyltransferase (B8D111; by sequence model)
- Helicobacter hepaticus (strain ATCC 51449 / 3B1): hisG, ATP phosphoribosyltransferase (Q7VJU4; by sequence model)
- Herminiimonas arsenicoxydans: hisG, ATP phosphoribosyltransferase (A4G9J2; by sequence model)
- Hydrogenobaculum sp. (strain Y04AAS1): hisG, ATP phosphoribosyltransferase (B4U858; by sequence model)
- Hydrogenovibrio crunogenus (strain DSM 25203 / XCL-2) (Thiomicrospira crunogena): hisG, ATP phosphoribosyltransferase (Q31GZ0; by sequence model)
- Ignicoccus hospitalis (strain KIN4/I / DSM 18386 / JCM 14125): hisG, ATP phosphoribosyltransferase (A8AAI4; by sequence model)
- Janthinobacterium sp. (strain Marseille) (Minibacterium massiliensis): hisG, ATP phosphoribosyltransferase (A6T382; by sequence model)
- Klebsiella pneumoniae: hisG, ATP phosphoribosyltransferase (P05148)
- Klebsiella pneumoniae subsp. pneumoniae (strain ATCC 700721 / MGH 78578): hisG, ATP phosphoribosyltransferase (A6TBC2; by sequence model)
- Klebsiella variicola (strain 342) (Klebsiella pneumoniae): hisG, ATP phosphoribosyltransferase (B5XPE8; by sequence model)
- Kluyveromyces lactis (strain ATCC 8585 / CBS 2359 / DSM 70799 / NBRC 1267 / NRRL Y-1140 / WM37) (Yeast) (Candida sphaerica): HIS1, ATP phosphoribosyltransferase (Q6CID6)
- Kocuria rhizophila (strain ATCC 9341 / DSM 348 / NBRC 103217 / DC2201): hisG, ATP phosphoribosyltransferase (B2GGU8; by sequence model)
- Koribacter versatilis (strain Ellin345): hisG, ATP phosphoribosyltransferase (Q1IKB7; by sequence model)
- Lachnoclostridium phytofermentans (strain ATCC 700394 / DSM 18823 / ISDg) (Clostridium phytofermentans): hisG, ATP phosphoribosyltransferase (A9KNX6; by sequence model)
- Lachnospira eligens (strain ATCC 27750 / DSM 3376 / VPI C15-48 / C15-B4) (Eubacterium eligens): hisG, ATP phosphoribosyltransferase (C4Z0B1; by sequence model)
- Lacticaseibacillus casei (strain BL23) (Lactobacillus casei): hisG, ATP phosphoribosyltransferase (B3WED6; by sequence model)
- Lacticaseibacillus paracasei (strain ATCC 334 / BCRC 17002 / CCUG 31169 / CIP 107868 / KCTC 3260 / NRRL B-441) (Lactobacillus paracasei): hisG, ATP phosphoribosyltransferase (Q039B0; by sequence model)
- Lactiplantibacillus plantarum (strain ATCC BAA-793 / NCIMB 8826 / WCFS1) (Lactobacillus plantarum): hisG, ATP phosphoribosyltransferase (Q88UD9; by sequence model)
- Lactococcus lactis subsp. cremoris (strain MG1363): hisG, ATP phosphoribosyltransferase (A2RKS3; by sequence model)
- Lactococcus lactis subsp. lactis (strain IL1403) (Streptococcus lactis): hisG, ATP phosphoribosyltransferase (Q02129)
- Leptospira biflexa serovar Patoc (strain Patoc 1 / ATCC 23582 / Paris): hisG, ATP phosphoribosyltransferase (B0SM42; by sequence model)
- Leptospira biflexa serovar Patoc (strain Patoc 1 / Ames): hisG, ATP phosphoribosyltransferase (B0SDL3; by sequence model)
- Leptospira borgpetersenii serovar Hardjo-bovis (strain JB197): hisG, ATP phosphoribosyltransferase (Q04U38; by sequence model)
- Leptospira borgpetersenii serovar Hardjo-bovis (strain L550): hisG, ATP phosphoribosyltransferase (Q04ZI7; by sequence model)
- Leptospira interrogans serogroup Icterohaemorrhagiae serovar Lai (strain 56601): hisG, ATP phosphoribosyltransferase (Q8F6P1; by sequence model)
- Leptospira interrogans serogroup Icterohaemorrhagiae serovar copenhageni (strain Fiocruz L1-130): hisG, ATP phosphoribosyltransferase (P62382; by sequence model)
- Leptothrix cholodnii (strain ATCC 51168 / LMG 8142 / SP-6) (Leptothrix discophora (strain SP-6)): hisG, ATP phosphoribosyltransferase (B1XX72; by sequence model)
- Listeria innocua serovar 6a (strain ATCC BAA-680 / CLIP 11262): hisG, ATP phosphoribosyltransferase (Q92E83)
- Listeria monocytogenes serotype 4a (strain HCC23): hisG, ATP phosphoribosyltransferase (B8DA57; by sequence model)
- Listeria monocytogenes serotype 4b (strain CLIP80459): hisG, ATP phosphoribosyltransferase (C1L0J7; by sequence model)
- Listeria monocytogenes serotype 4b (strain F2365): hisG, ATP phosphoribosyltransferase (Q722Y2; by sequence model)
- Listeria monocytogenes serovar 1/2a (strain ATCC BAA-679 / EGD-e): hisG, ATP phosphoribosyltransferase (Q8Y9G0)
- Listeria welshimeri serovar 6b (strain ATCC 35897 / DSM 20650 / CCUG 15529 / CIP 8149 / NCTC 11857 / SLCC 5334 / V8): hisG, ATP phosphoribosyltransferase (A0AG20; by sequence model)
- Lysinibacillus sphaericus (strain C3-41): hisG, ATP phosphoribosyltransferase (B1HVP7; by sequence model)
- Mannheimia succiniciproducens (strain KCTC 0769BP / MBEL55E): hisG, ATP phosphoribosyltransferase (Q65RB0; by sequence model)
- Maricaulis maris (strain MCS10) (Caulobacter maris): hisG, ATP phosphoribosyltransferase (Q0AP80; by sequence model)
